IL10-mediated signaling pathway (Human)
GO-CAM causal activity model. Organism: Homo sapiens.

Activities in causal order:
1. cytokine activity, enabled by IL10 [direct assay: PMID 24994464]
   input: IL10RA [PMID 16982608]
   occurs in: extracellular region [PMID 24994464]
   part of: interleukin-10-mediated signaling pathway [PMID 24994464]
   directly positively regulates (+) step 2 (IL10RA interleukin-10 receptor activity) [direct assay: PMID 16982608]

2. interleukin-10 receptor activity, enabled by IL10RA [direct assay: PMID 16982608]
   input: JAK1 [PMID 27133025]
   occurs in: plasma membrane [PMID 16982608]
   part of: interleukin-10-mediated signaling pathway [PMID 16982608]
   directly positively regulates (+) step 5 (IL10RB coreceptor activity) [direct assay: PMID 16982608]; step 3 (JAK1 protein tyrosine kinase activity) [direct assay: PMID 7543512]

3. protein tyrosine kinase activity, enabled by JAK1 [curator inference: PMID 7543512]
   occurs in: extrinsic component of cytoplasmic side of plasma membrane [PMID 7543512]
   part of: interleukin-10-mediated signaling pathway [PMID 7543512]
   directly positively regulates (+) step 4 (STAT3 DNA-binding transcription factor activity) [curator inference: PMID 7543512]

4. DNA-binding transcription factor activity, enabled by STAT3 [curator inference: PMID 7543512]
   occurs in: nucleus [PMID 7543512]
   part of: interleukin-10-mediated signaling pathway [PMID 7543512]

5. coreceptor activity, enabled by IL10RB [direct assay: PMID 16982608]
   input: TYK2 [PMID 29016674]
   occurs in: plasma membrane [PMID 16982608]
   part of: interleukin-10-mediated signaling pathway [PMID 16982608]
   directly positively regulates (+) step 6 (TYK2 protein tyrosine kinase activity) [direct assay: PMID 7543512]

6. protein tyrosine kinase activity, enabled by TYK2 [curator inference: PMID 7543512]
   occurs in: extrinsic component of cytoplasmic side of plasma membrane [PMID 7543512]
   part of: interleukin-10-mediated signaling pathway [PMID 7543512]

Gene products: IL10, IL10RA, IL10RB, JAK1, STAT3, TYK2